CPA1
Organism: Homo sapiens
Identifier: P15085
Protein name: Carboxypeptidase A1

Regulation collected from pathway and interaction resources:
AR (Androgen receptor) regulates transcription of CPA1 [HTRIdb; PMID 20610535]

Intercellular roles and location: extracellular, receptor, secreted, secreted enzyme, secreted peptidase